A lipid-related gene of Macaca mulatta (LIPID MAPS Proteome Database).

Together, these records describe ACOT11, acyl-CoA thioesterase 11 (Macaca mulatta).